Acriflavine resistance protein F (acrF, b3266, UniProt P24181); also called Protein envD

Organism: Escherichia coli K-12 MG1655
Location: Cell inner membrane; Multi-pass membrane protein
General function: Involved in transporter activity
Specific function: Involved in cell envelope formation. Is produced in extremely low amounts

Metabolites
Hydrogen ion; Indole

Gene Ontology
Component: cell part; integral to membrane; intrinsic to membrane; membrane; membrane part
Function: transporter activity
Process: establishment of localization; transport

References
PMID 9278503, PMID 15919996, PMID 16738553, PMID 1720861, PMID 8407802